2-Hydroxy-6-oxo-hept-2,4-dienoate (cpd03715) in ModelSEED biochemistry

formula C7H7O4, charge -1, mass 155.0; SMILES CC(=O)/C=C\C=C(\O)C(=O)[O-]; InChIKey HVZGWILTESYJSP-MGLVMYNNSA-M

Synonyms: (2E,4Z)-2-hydroxy-6-oxohepta-2,4-dienoate; (2Z,4E)-2-hydroxy-6-oxohepta-2,4-dienoate; 2-Hydroxy-6-keto-2,4-heptadienoate; 2-hydroxy-6-keto-2,4-heptadienoate; 2-hydroxy-6-ketohepta-2,4-dienoate; 2-hydroxy-6-oxo-2,4-heptadienoate; cis,cis-2-hydroxy-6-oxohepta-2,4-dienoate

KEGG C06210; MetaCyc 2H6OH2-4DIENOATE; ChEBI 144490, 90887; BiGG cchoxod

Formed in:
- O2 + 3-Methylcatechol => H+ + 2-Hydroxy-6-oxo-hept-2,4-dienoate (rxn02861, EC 1.13.11.2)
- O2 + 4-Methylcatechol => H+ + 2-Hydroxy-6-oxo-hept-2,4-dienoate (rxn24579)
Consumed in:
- H2O + 2-Hydroxy-6-oxo-hept-2,4-dienoate => Acetate + H+ + Oxopent-4-enoate (rxn03486, EC 3.7.1.-)
- H2O + 2-Hydroxy-6-oxo-hept-2,4-dienoate => Acetate + H+ + 2-keto-4-pentenoate (rxn17395, EC 3.7.1.-)